Organism: Homo sapiens
Source: TRRUST v2
Content: regulatory links found by sentence-based text mining and checked by hand

Activated targets (1):
- RARRES1 (retinoic acid receptor responder 1): PMID 22615834

Repressed targets (2):
- BCL6 (BCL6 transcription repressor): PMID 20733034
- TERT (telomerase reverse transcriptase): PMID 16326864, 19914212

Targets reported both ways (3):
- APP (amyloid beta precursor protein): PMID 11706010, 9407128
- MYC (MYC proto-oncogene, bHLH transcription factor): PMID 19568426, 12032779, 12524457, 24725430, 9591631
- PAX6 (paired box 6): PMID 16723452, 15096508, 17122106

Targets, direction not stated (24):
- ETNK2 (ethanolamine kinase 2): PMID 18632798
- RAD21 (RAD21 cohesin complex component): PMID 19826084
- DMPK (DM1 protein kinase): PMID 11479593
- NANOG (Nanog homeobox): PMID 22879976
- WT1 (WT1 transcription factor): PMID 24534946
- ASAP2 (ArfGAP with SH3 domain, ankyrin repeat and PH domain 2): PMID 23999061
- CELSR3 (cadherin EGF LAG seven-pass G-type receptor 3): PMID 25113559
- PTPRG (protein tyrosine phosphatase receptor type G): PMID 21150880
- NF1 (neurofibromin 1): PMID 21111075
- RBL2 (RB transcriptional corepressor like 2): PMID 21325284
- IRAK2 (interleukin 1 receptor associated kinase 2): PMID 15670593
- H19 (H19 imprinted maternally expressed transcript): PMID 11431321, 14654216, 16391843, 18458536, 19209620, 19584898, 20966046, 24725430
- CCND1 (cyclin D1): PMID 18625744
- SIX5 (SIX homeobox 5): PMID 11479593
- CSF2 (colony stimulating factor 2): PMID 19158269
- SLC6A4 (solute carrier family 6 member 4): PMID 15229244, 17360901, 21309950, 23765727
- BBC3 (BCL2 binding component 3): PMID 20818159
- PBXIP1 (PBX homeobox interacting protein 1): PMID 22187427
- IPO13 (importin 13): PMID 23620300
- MEG3 (maternally expressed 3): PMID 16331412
- IGF2 (insulin like growth factor 2): PMID 18458536, 20966046, 21536749, 24725430
- BRCA1 (BRCA1 DNA repair associated): PMID 19466541, 24725430
- ATXN7 (ataxin 7): PMID 21689595
- ANG (angiogenin): PMID 24659782

Transcription factor: CTCF (CCCTC-binding factor)
